A KEGG ortholog group

Reactions catalysed
* 3-Hydroxypropanoate + NAD+ <=> 3-Oxopropanoate + NADH + H+ (R01608)
* (S)-3-Hydroxyisobutyrate + NAD+ <=> (S)-Methylmalonate semialdehyde + NADH + H+ (R05066)

Pathways
* Valine, leucine and isoleucine degradation (map00280)
* beta-Alanine metabolism (map00410)
* Propanoate metabolism (map00640)
* Metabolic pathways (map01100)
* Microbial metabolism in diverse environments (map01120)
* Carbon metabolism (map01200)

Modules
* Malonate semialdehyde pathway, propanoyl-CoA => acetyl-CoA (M00013)

Functional classification
* Enzymes > 1. Oxidoreductases > 1.1  Acting on the CH-OH group of donors > 1.1.1  With NAD+ or NADP+ as acceptor > 1.1.1.31  3-hydroxyisobutyrate dehydrogenase
* Enzymes > 1. Oxidoreductases > 1.1  Acting on the CH-OH group of donors > 1.1.1  With NAD+ or NADP+ as acceptor > 1.1.1.59  3-hydroxypropionate dehydrogenase

Name of this ortholog: 3-hydroxyisobutyrate/3-hydroxypropionate dehydrogenase
KEGG ortholog K23146
Symbol: HPD1
EC: 1.1.1.31, 1.1.1.59

Genes in model organisms
* Drosophila melanogaster (fruit fly): CG15093
* Arabidopsis thaliana (thale cress): AT4G20930
* Oryza sativa japonica (Japanese rice): 9268115

Cross-references
* COG: COG2084
* GO: 0008442 0047565

References
* Otzen C et al. Candida albicans utilizes a modified beta-oxidation pathway for the degradation of toxic propionyl-CoA. J Biol Chem 289:8151-69 (2014) doi:10.1074/jbc.M113.517672
